SynGO synapse annotation of Rpl36
GO-CAM causal activity model. Organism: Mus musculus.
Rationale: The supplemental table S1 contains proteins identified in the PSD preparation (Synaptic junctional protein preparation). For proteins coming from datasets derived from PSD (detergent-resistant synaptic junctions) preparations without defined selection / enrichment of the pre- or postsynaptic compartment we cannot assign these proteins to excitatory and/or inhibitory nor to the presynapse or / and postsynapse without further information.. Experimental description: Briefly adult mouse brains (2-16 months, 20 animals, 10 g wet weight) were homogenized ... p. 915

Annotated activities:
1. activity of Rpl36 [PMID 16452087]
   occurs in: synapse (part of brain) [PMID 16452087]

Gene products: Rpl36